Reaction: O2 + 3-Vinylcatechol <-> 2-Hydroxy-6-oxoocta-2,4,7-trienoate (SABIO-RK)
Pathways: Degradation of aromatic compounds; Metabolic pathways; Microbial metabolism in diverse environments; Styrene degradation
KEGG Reaction: R05404